Enzyme: [histone H3]-lysine36 N-trimethyltransferase
EC 2.1.1.359
Class: Transferases > Transferring one-carbon groups > Methyltransferases
Systematic name: S-adenosyl-L-methionine:[histone H3]-L-lysine36 N6-trimethyltransferase
Also called: SET2 (gene name); KMT3A (gene name)

[Reaction]
* 3 S-adenosyl-L-methionine + a [histone H3]-L-lysine36 = 3 S-adenosyl-L-homocysteine + a [histone H3]-N6,N6,N6-trimethyl-L-lysine36 (overall reaction)
* (1a) S-adenosyl-L-methionine + a [histone H3]-L-lysine36 = S-adenosyl-L-homocysteine + a [histone H3]-N6-methyl-L-lysine36
* (1b) S-adenosyl-L-methionine + a [histone H3]-N6-methyl-L-lysine36 = S-adenosyl-L-homocysteine + a [histone H3]-N6,N6-dimethyl-L-lysine36
* (1c) S-adenosyl-L-methionine + a [histone H3]-N6,N6-dimethyl-L-lysine36 = S-adenosyl-L-homocysteine + a [histone H3]-N6,N6,N6-trimethyl-L-lysine36

[Reactions in KEGG]
* Protein lysine + S-Adenosyl-L-methionine <=> Protein N6-methyl-L-lysine + S-Adenosyl-L-homocysteine (R03875)
* S-Adenosyl-L-methionine + Protein N6-methyl-L-lysine <=> S-Adenosyl-L-homocysteine + Protein N6,N6-dimethyl-L-lysine (R04866)
* S-Adenosyl-L-methionine + Protein N6,N6-dimethyl-L-lysine <=> S-Adenosyl-L-homocysteine + Protein N6,N6,N6-trimethyl-L-lysine (R04867)

[Substrates]
* S-adenosyl-L-methionine; [histone H3]-L-lysine36; [histone H3]-N6-methyl-L-lysine36; [histone H3]-N6,N6-dimethyl-L-lysine36

[Products]
* S-adenosyl-L-homocysteine; [histone H3]-N6,N6,N6-trimethyl-L-lysine36; [histone H3]-N6-methyl-L-lysine36; [histone H3]-N6,N6-dimethyl-L-lysine36

[Pathways]
* Lysine degradation (map00310)
* Metabolic pathways (map01100)

[Comment]
* The enzyme, characterized from yeast and mammals, catalyses the successive methylation of lysine36 of histone H3 (H3K36), forming the trimethylated form. These modifications influence the binding of chromatin-associated proteins. The enzyme couples the methylation reactions with transcriptional elongation through an interaction with the large subunit of RNA polymerase II. cf. EC 2.1.1.357, [histone H3]-lysine36 N-dimethyltransferase.

[Orthologs]
* [histone H3]-lysine36 N-trimethyltransferase (SETD2, K11423): human SETD2
* [histone H3]-lysine36 N-trimethyltransferase (SET2, K23700): budding yeast SET2

[History]
* EC 2.1.1.359 created 1976 as EC 2.1.1.43, modified 1982, modified 1983, part transferred 2019 to EC 2.1.1.359

[References]
* Strahl BD et al. Set2 is a nucleosomal histone H3-selective methyltransferase that mediates transcriptional repression. Mol Cell Biol 22:1298-306 (2002) PMID:11839797
* Landry J et al. Set2-catalyzed methylation of histone H3 represses basal expression of GAL4 in Saccharomyces cerevisiae. Mol Cell Biol 23:5972-8 (2003) PMID:12917322
* Morris SA et al. Histone H3 K36 methylation is associated with transcription elongation in Schizosaccharomyces pombe. Eukaryot Cell 4:1446-54 (2005) PMID:16087749
* Lin LJ et al. Asf1 can promote trimethylation of H3 K36 by Set2. Mol Cell Biol 30:1116-29 (2010) PMID:20048053
* Kizer KO et al. A novel domain in Set2 mediates RNA polymerase II interaction and couples histone H3 K36 methylation with transcript elongation. Mol Cell Biol 25:3305-16 (2005) PMID:15798214
* Yuan W et al. Heterogeneous nuclear ribonucleoprotein L Is a subunit of human KMT3a/Set2 complex required for H3 Lys-36 trimethylation activity in vivo. J Biol Chem 284:15701-7 (2009) PMID:19332550
* Wagner EJ and Carpenter PB. Understanding the language of Lys36 methylation at histone H3. Nat Rev Mol Cell Biol 13:115-26 (2012) PMID:22266761
